MNXR158334: Long-Chain-Fatty-Acid Coenzyme A Ligase

Reaction: diphosphate + H(+) + AMP + (13Z,16Z,19Z)-docosatrienoyl-CoA = ATP + CoA + 13,16,19-Docosatrienoic acid
Mass and charge balanced.
Compounds:
- diphosphate (MNXM11; chebi:33019), HO7P2, charge -3, SMILES [H]OP(=O)([O-])OP(=O)([O-])[O-]
- H(+) (MNXM1; mnx:PROTON), H, charge 1, SMILES [H+]
- AMP (MNXM728294; chebi:456215), C10H12N5O7P, charge -2, SMILES NC1=NC=NC2=C1N=CN2[C@@H]1O[C@H](COP(=O)([O-])[O-])[C@@H](O)[C@H]1O
- (13Z,16Z,19Z)-docosatrienoyl-CoA (MNXM744528; chebi:232574), C43H68N7O17P3S, charge -4, SMILES CC/C=C\C/C=C\C/C=C\CCCCCCCCCCCC(=O)SCCNC(=O)CCNC(=O)[C@H](O)C(C)(C)COP(=O)([O-])OP(=O)([O-])OC[C@H]1O[C@@H](N2C=NC3=C2N=CN=C3N)[C@H](O)[C@@H]1OP(=O)([O-])[O-]
- ATP (MNXM3; chebi:30616), C10H12N5O13P3, charge -4, SMILES NC1=NC=NC2=C1N=CN2[C@@H]1O[C@H](COP(=O)([O-])OP(=O)([O-])OP(=O)([O-])[O-])[C@@H](O)[C@H]1O
- CoA (MNXM727276; chebi:57287), C21H32N7O16P3S, charge -4, SMILES CC(C)(COP(=O)([O-])OP(=O)([O-])OC[C@H]1O[C@@H](N2C=NC3=C2N=CN=C3N)[C@H](O)[C@@H]1OP(=O)([O-])[O-])[C@@H](O)C(=O)NCCC(=O)NCCS
- 13,16,19-Docosatrienoic acid (MNXM729337; chebi:80549), C22H38O2, charge 0, SMILES CC/C=C/C/C=C/C/C=C/CCCCCCCCCCCC(=O)O

The same reaction in each source database:
- BiGG HMR_0385 (Long-Chain-Fatty-Acid Coenzyme A Ligase): AMP C10H12N5O7P + Diphosphate + 13Z,16Z,19Z-Docosatrienoyl Coenzyme A = ATP C10H12N5O13P3 + Coenzyme A + 13Z,16Z,19Z-Docosatrienoic Acid
- BiGG HMR_2990 (Long-Chain-Fatty-Acid Coenzyme A Ligase): AMP C10H12N5O7P + Diphosphate + 13Z,16Z,19Z-Docosatrienoyl Coenzyme A = Coenzyme A + ATP C10H12N5O13P3 + 13Z,16Z,19Z-Docosatrienoic Acid
